DEFB104A: pathway-derived functional interactions
Reactome functional interaction network. Organism: Homo sapiens.

- DEFB104A is acted on by [expression control] JUN, NFKB1.